4S-limonene-1-2-epoxides (cpd22125) in ModelSEED biochemistry

formula C10H16O, charge 0, mass 152.0; SMILES C=C(C)[C@H]1CCC2(C)OC2C1; InChIKey CCEFMUBVSUDRLG-IDKOKCKLSA-N

Synonyms: a (4S)-1,2-epoxymenth-8-ene; a (4S)-limonene-1,2-epoxide

MetaCyc 4S-limonene-1-2-epoxides

Formed in:
- O2 + H+ + Limonene + NADH-P-OR-NOP <=> H2O + 4S-limonene-1-2-epoxides + NAD-P-OR-NOP (rxn25551, EC 1.14.13.107)
Consumed in:
- H2O + 4S-limonene-1-2-epoxides <=> (1R,2R,4S)-Limonene-1,2-diol (rxn25555, EC 3.3.2.8)